The main mitophagy pathways
Insights on the crosstalk among different cell death mechanisms. Georgette Eskander, et al. Cell Death Discov. 2025;11(NA). PMC11811070, F3

Mitophagy is primarily controlled through two main pathways. The first involves the PINK1/Parkin signaling pathway, where damaged mitochondria retain PINK1 on their surface, leading to the recruitment and activation of Parkin. Parkin ubiquitinates specific mitochondrial proteins, creating signals that attract autophagy receptors such as NDP52 and OPTN, which bind to autophagy machinery to drive mitophagy. The second pathway includes mitochondrial receptors like BNIP3 and NIX, which, when phosphorylated, bind directly to LC3/GABARAP proteins on the autophagosome membrane, facilitating mitochondrial degradation. Other receptors, including FUNDC1, BCL2L13, FKBP8, and PHB2, further regulate mitophagy by modulating these processes and enhancing mitochondrial clearance

Possible Homo sapiens genes, matched automatically to the figure's text: PINK1, OPTN, BNIP3, BCL2L13, FUNDC1, FKBP8, PHB2
